Causal activity model. Organism: Homo sapiens.

1. G protein-coupled receptor activity, enabled by MRGPRD [direct assay: PMID 23091359]
   input: GNAI1 [PMID 23091359]
   occurs in: plasma membrane [PMID 15037633]
   part of: adenylate cyclase-inhibiting G protein-coupled receptor signaling pathway [PMID 23091359]
   small-molecule activator (+): (S)-3-aminoisobutyrate
   directly positively regulates (+) step 2 (GNAI1 G protein activity) [direct assay: PMID 37963465]
2. G protein activity, enabled by GNAI1 [direct assay: PMID 33762731]
   occurs in: cytoplasmic side of plasma membrane [PMID 17635935]
   part of: adenylate cyclase-inhibiting G protein-coupled receptor signaling pathway [PMID 34239069]
   directly negatively regulates (-) step 3 (ADCY6 adenylate cyclase activity) [sequence similarity: GO_REF:0000024]
3. adenylate cyclase activity, enabled by ADCY6 [direct assay: PMID 17916776, PMID 23842570]
   output: 3',5'-cyclic AMP [PMID 17916776, PMID 23842570]
   part of: adenylate cyclase-inhibiting G protein-coupled receptor signaling pathway [GO_REF:0000024]

Gene products: ADCY6, GNAI1, MRGPRD

Model: MRGPRD-mediated signaling via G-alpha-i (inhibitory) inhibiting adenylate cyclase) following activation by beta-aminoisobutyrate (Human).